Relations of Homo sapiens ZNF133 in Comparative Toxicogenomics Database, through Pathway Commons
Pathway Commons computed the links between genes from records about chemicals. Many just mean that two genes share a chemical or a treatment in the cited papers.

ZNF133 has its state changed by AQP7 [PMID 11972053, 32406909]; AQP9 [PMID 11972053, 19341753, 32406909]; AS3MT [PMID 28537708, 32406909]; CTSL [PMID 23968587, 32406909]; GSTO1 [PMID 16930657, 32406909]; PNP [PMID 12928150, 19248796, 32406909]; SLCO1B1 [PMID 16479312, 32406909].
ZNF133 is affected by 2,2',4,4'-Tetrabromodiphenyl ether [PMID 19095052]; 2-methylcholine [PMID 21179406]; Aflatoxin B2 alpha [PMID 30157460]; Arsenic [PMID 25304211]; CGP 52608 [PMID 28238834]; N(alpha)-methyl-L-tryptophan [PMID 31054353]; aflatoxin B1 [PMID 27153756]; arsenite(3-) [PMID 23974009, 32406909]; benzo[a]pyrene [PMID 27901495]; copper(II) sulfate [PMID 19549813]; cyclosporin A [PMID 25562108]; dicrotophos [PMID 28302478]; hydrogen peroxide [PMID 20044591]; leflunomide [PMID 28988120]; menadione [PMID 20044591]; nickel sulfate [PMID 22714537]; phenobarbital [PMID 19159669]; sodium arsenite [PMID 22714537]; sunitinib [PMID 31533062]; urethane [PMID 28818685]; valproic acid [PMID 25979313].
ZNF133 is in a complex with G3BP1; RORA.